KRT2: pathway-derived functional interactions
Reactome functional interaction network. Organism: Homo sapiens.

- KRT2 is functionally linked, without direction, to [same complex, shared input] KRT10, KRT12, KRT13, KRT14, KRT15, KRT16, KRT17, KRT18, KRT19, KRT20, KRT23, KRT24, KRT25, KRT26, KRT27, KRT28, KRT31, KRT32, KRT33A, KRT33B, KRT34, KRT35, KRT36, KRT37, KRT38, KRT39, KRT40, KRT9.